GPRASP2 (Homo sapiens): relations recorded in Comparative Toxicogenomics Database
This database curates links between chemicals and genes. Its gene-to-gene pairs are inferred by rule, often only because both genes are linked to the same chemical, so the cited papers may not show a direct effect.

GPRASP2 has its expression controlled by NOG [PMID 27188386]; PPARA [PMID 19710929].
GPRASP2 is affected by 2-methylcholine [PMID 21179406]; CGP 52608 [PMID 28238834]; FR900359 [PMID 37730182]; N(alpha)-methyl-L-tryptophan [PMID 31054353]; acrylamide [PMID 32763439]; aflatoxin B1 [PMID 27153756]; aristolochic acid A [PMID 33212167]; benzo[a]pyrene [PMID 27901495]; cisplatin [PMID 27392435]; cyclosporin A [PMID 25562108]; dorsomorphin [PMID 27188386]; folic acid [PMID 21867686]; nickel atom [PMID 25583101]; phenylmercury acetate [PMID 26272509, 27188386]; pirinixic acid [PMID 19710929]; temozolomide [PMID 31758290]; trichostatin A [PMID 26272509, 27188386]; valproic acid [PMID 23179753, 25979313, 28001369].
GPRASP2 is in a complex with RORA.